Global metabolic disorder of the most relevant pathways influenced by exposure to the 23-chemical mixture at Max
Metabolomic and Transcriptomic Analysis of MCF-7 Cells Exposed to 23 Chemicals at Human-Relevant Levels: Estimation of Individual Chemical Contribution to Effects. Min Liu, et al. Environ Health Perspect. 2020 Dec;128(12):127008. PMC7741182, F4

Global metabolic disorder of the most relevant pathways influenced by exposure to the 23-chemical mixture at Max. (A) Disturbed pathways analysis by exposure to the mixture using MetaboAnalyst; an adjusted (corrected by the Holm-Bonferroni method) was considered significant; Disturbance of (B). Pyrimidine metabolism; (C) Purine metabolism after exposure to the mixture at several human-relevant levels (GM, 2GM, 5GM, Max, and 5Max); yellow and 1 represent GM, green, and 2 represent 2GM; blue and 3 represent 5GM, orange, and 4 represent Max; black and 5 represent 5Max; represents up-regulation, represents down-regulation and represents nondysregulated. Complete pathway data are available in Table S9. Note: ADP, adenosine diphosphate; AMP, adenosine monophosphate; ATP, adenosine triphosphate; CDP, cytidine 5′-diphosphate; CTP, cytidine triphosphate; GDP, guanosine diphosphate; GTP, guanosine triphosphate; UDP, uridine diphosphate; UDP-glucose, uridine diphosphate glucose; UMP, uridine monophosphate; UTP, uridine 5′triphosphate.
